Organism: Bos taurus
Type: enzyme
General function: Involved in iron ion binding
Specific function: Involved in the maturation of mitochondrial 4Fe-4S proteins functioning late in the iron-sulfur cluster assembly pathway. May be involved in the binding of an intermediate of Fe/S cluster assembly.

Associated metabolites
Iron

Protein: Iron-sulfur cluster assembly 2 homolog, mitochondrial (gene ISCA2, UniProt Q2TBG7, BMDBP01950)